Category: ANGPTL
Organism: Homo sapiens
Source: CellChatDB complex, pathway

Members (13):
ANGPTL1, ANGPTL2, ANGPTL3, ANGPTL4, ANGPTL7, CDH11, CDH5, LILRB3, SDC1, SDC2, SDC3, SDC4, TLR4